Type: synthetic organic

Targets:
- 5-HT1A receptor [HTR1A] (agonist, partial agonist; pKi 7.7; human; PMID 9303567)
- 5-HT1B receptor [HTR1B] (agonist, partial agonist; pKi 6.1; human; PMID 9303567)
- 5-HT1D receptor [HTR1D] (agonist, partial agonist; pKi 7.9; human; PMID 9303567)
- 5-ht1e receptor [HTR1E] (agonist, partial agonist; pKi 5.2; human; PMID 9303567)
- 5-HT1F receptor [HTR1F] (agonist, partial agonist; pKi 6.0; human; PMID 9303567)
- 5-HT2A receptor [HTR2A] (agonist, full agonist; pKi 6.6; human; PMID 9303567)
- 5-HT2B receptor [HTR2B] (agonist, partial agonist; pKi 7.4; human; PMID 9303567)
- 5-HT2C receptor [HTR2C] (agonist, partial agonist; pKi 6.2; human; PMID 9303567)
- 5-HT6 receptor [HTR6] (agonist, partial agonist; pKi 5.9; human; PMID 9303567)

Ligand: BRL-15572